Reaction: Methylamine + Ethyl glutarate <-> Ethanol + N-Methyl-glutaramate (SABIO-RK)

Rattus norvegicus: omega-amidase (EC 3.5.1.3). Source: Rat liver omega-amidase. Purification and properties (PMID 5114531).
  Methylamine + Ethyl glutarate => N-Methyl-glutaramate + Ethanol; tissue liver; concentration(Ethyl glutarate) 0.02 M, specific enz. activity 1.667e-05 mol s^-1 g^-1, concentration(Enzyme) 0.0348 mg/ml, concentration(Methylamine) 0.06 M